Dissecting Tumor Growth: The Role of Cancer Stem Cells in Drug Resistance and Recurrence
Dissecting Tumor Growth: The Role of Cancer Stem Cells in Drug Resistance and Recurrence. Beatrice Aramini, et al. Cancers (Basel). 2022 Feb;14(4):976. PMC8869911, F4

Signaling pathway regulating self-renewal in CSCs. Notch signaling, like the Wnt and Hedgehog pathways, is a highly evolutionarily conserved pathway of cell fate determination, with major relevance across multiple aspects of cancer biology, from angiogenesis and tumor immunity to the regulation of CSCs’ self-renewal ability.

Candidate Homo sapiens genes, from OCR of the figure and alias matching: GSK3B, CTNNB1, CCND1, SMO
